Text mining of the figure suggests these Homo sapiens genes: NSD3, SOX2, BCL11A, RBBP7, RBBP4, SUZ12, EZH2, SET, ME2, MAX, ME3, FBXW7, MTOR
Text mining of the figure suggests these Mus musculus genes: Nsd3, Sox2, Bcl11a, Rbbp7, Rbbp4, Suz12, Ezh2, Set, Me2, ap, Max, Me3, Fbxw7, Myc, Mtor, Lsd

Caption: Schematic diagram of the different roles for epigenetic therapeutic targets in LSCC. a A recent study suggested that NSD3, the neighboring gene of FGFR1, rather than FGFR1, was the critical driver oncogene within this recurrent focal amplicon of 8p11-12 genomic region. The amplification of NSD3 leads to increased NSD3 expression, thus increasing the synthesis of H3K36me2. Less common than the amplification of 8p11-12 and NSD3 expression, the GOF variant NSD3 was also present in LSCC. These two works together to increase H3K36me2, stimulating transcription of oncogenic targets, including mTOR pathways and MYC-associated pathways. This process rendered the tumor NSD3-addicted, which could be inhibited by BETi. b SOX2 and BCL11A are both identified as LSCC oncogenes. The BCL11A-SOX2 transcriptional program is crucial for the maintenance of a squamous phenotype. SETD8 is a monomethyltransferase, whose gene is regulated by SOX2 and BCL11A. The inhibition of SETD8 selectively limits LSCC tumor growth. c LSD1 could promote tumorigenesis in two different ways. The first way is demethylase-dependent. In SOX2-expressing tumor cells, LSD1 inhibition will induce increased H3K9me1/me2. The repressive H3K9 methylations act on the SOX2 gene, leading to SOX2 downregulation, reduced oncogenic potential, and increased cellular differentiation. The second way is demethylase-independent. In cells with a low level of LSD1, FBXW7 forms a dimer, which promotes ubiquitylation for proteasomal degradation of oncoprotein substrates, thus suppressing cell outgrowth. In cancer cells with overexpressed LSD1, the FBXW7 dimerization is blocked by LSD1 binding to FBXW7 in a demethylase-independent manner. FBXW7 self-ubiquitylation will then be triggered, followed by degradation by proteasome as well as lysosome in a p62-dependent pathway. d EZH2 is an enzymatic subunit of PRC2, which also includes EED, SUZ12, and RBBP4/7. The SET domain of EZH2 is responsible for the catalyzes the mono-, di-, and trimethylation of H3K27 from the universal methyl donor SAM, after which SAM becomes SAH. EZH2 also has noncanonical functions with its hidden TAD. The EZH2 TAD directly interacts with cMyc and other activators, including p300 and SWI/SNF. GOF gain-of-function, PRC2 polycomb repressive complex 2, SAH S-adenosyl-l-homocysteine, SAM S-adenosyl-l-methionine, TAD transactivation domain
Paper: Signaling pathways and targeted therapies in lung squamous cell carcinoma: mechanisms and clinical trials. Zhenyi Niu, et al. Signal Transduct Target Ther. 2022;7:353. PMC9535022, F4
Pathway figure: Signaling pathways and targeted therapies in lung squamous cell carcinoma: mechanisms and clinical trials
